Anti-sigma factor FoxR Anti-sigma factor FoxR (foxR, PA2467); also called foxR

Organism: Pseudomonas aeruginosa PAO1
Location: Periplasmic
General function: regulation of iron ion transport
Specific function: sigma factor antagonist activity

Gene Ontology:
Component: plasma membrane
Function: sigma factor antagonist activity
Process: regulation of iron ion transport